MNXR184215: reaction in the MetaNetX namespace

Reaction: trichodermol (MNXM163908) + Flavin (MNXM729101) + H2O (WATER) = 12,13-epoxytrichothec-9-ene (MNXM164053) + Reduced flavin (MNXM728242) + O2 (MNXM735438)
Not balanced or not checked.

The same reaction in each source database:
- ModelSEED rxn41721: O2 + Reduced flavin + 12,13-epoxytrichothec-9-ene = H2O + H+ + Flavin + 12,13-epoxy-trichothec-9-en-4beta-ol
